Type: small molecule
Organism: Homo sapiens

Targets:
- [this small molecule] down-regulates the activity of TET2 by chemical inhibition. PMID 29090344

Regulator: (R)-2-hydroxyglutarate(2-)
Identifier: CHEBI:15801